Organism: Pseudomonas aeruginosa PAO1
Location: Unknown
Specific function: DNA binding

Protein: transcriptional regulator BetI (betI, PA5374)